potassium bromate
Rattus norvegicus, Comparative Toxicogenomics Database, MeSH C019536

Potassium bromate results in increased expression of mRNA:
- Akr1c2, Atf3, Ccl20, Cdhr1, Cdkn1a, Chac1, Comt, Csrp3, Cyp2c12, Cyp2c7, Ces1c, Fgb, Havcr1, Igfbp1, Il1b, Il24, Mthfd2, Rab3gap2, Ren, S100a8, Spp1, Sult2a1, Sult2a2, Trib3, Ubd (PMID 23588252)

Potassium bromate results in decreased expression of mRNA:
- Atp2b3, Ca3, Cfd, Coch, Cyp2c7, Grifin, Kirrel3, Mup5, Mylk3, Retn, S100a9, Scd, Slc26a4, Spata22, Tmem163 (PMID 23588252)

Potassium bromate results in increased expression of protein:
- Bax, Bcl2, Casp3, Mmp2, Rela, Vegfa (PMID 33219891)
- Havcr1, Spp1 (PMID 23588252)
- Cdkn1a (PMID 20067818)
- Clu (PMID 23159986)

Potassium bromate results in increased activity of protein:
- Ache, Ada, Pde5a (PMID 37865952)
- Gpt (PMID 33219891)
- Xdh (PMID 25213677)

Potassium bromate results in decreased activity of protein:
- Cat, G6pd, Gsr (PMID 25213677)
- Sod1 (PMID 36284482)

Potassium bromate results in increased phosphorylation of protein:
- Akt1 (PMID 33219891)
- H2ax (PMID 25015661)
- Tp53 (PMID 20067818)

Potassium bromate affects the expression of mRNA:
- Cdkn1a (PMID 25015661)

Potassium bromate affects the expression of protein:
- Cdkn1a (PMID 25015661)

Potassium bromate affects the methylation of gene:
- Cdkn1a (PMID 25015661)

Interactions in context:
- Haloperidol inhibits the reaction [potassium bromate results in increased activity of ACHE protein] (PMID 37865952)
- naringin inhibits the reaction [[potassium bromate co-treated with Caffeine] results in increased activity of ACHE protein] (PMID 37865952)
- naringin inhibits the reaction [potassium bromate results in increased activity of ACHE protein] (PMID 37865952)
- [potassium bromate co-treated with Caffeine] results in increased activity of ACHE protein (PMID 37865952)
- Haloperidol inhibits the reaction [potassium bromate results in increased activity of ADA protein] (PMID 37865952)
- naringin inhibits the reaction [[potassium bromate co-treated with Caffeine] results in increased activity of ADA protein] (PMID 37865952)
- naringin inhibits the reaction [potassium bromate results in increased activity of ADA protein] (PMID 37865952)
- [potassium bromate co-treated with Caffeine] results in increased activity of ADA protein (PMID 37865952)
- Squalene inhibits the reaction [potassium bromate results in increased phosphorylation of AKT1 protein] (PMID 33219891)
- Squalene promotes the reaction [potassium bromate results in increased expression of BAX protein] (PMID 33219891)
- Squalene inhibits the reaction [potassium bromate results in increased expression of BCL2 protein] (PMID 33219891)
- Squalene promotes the reaction [potassium bromate results in increased expression of CASP3 protein] (PMID 33219891)
- Arbutin inhibits the reaction [potassium bromate results in decreased activity of CAT protein] (PMID 36284482)
- Squalene inhibits the reaction [potassium bromate results in decreased activity of CAT protein] (PMID 33219891)
- Taurine inhibits the reaction [potassium bromate results in decreased activity of CAT protein] (PMID 25213677)
- 4-(4-fluorophenyl)-2-(4-hydroxyphenyl)-5-(4-pyridyl)imidazole inhibits the reaction [potassium bromate results in increased expression of CDKN1A protein] (PMID 20067818)
- Ascorbic Acid inhibits the reaction [potassium bromate results in increased expression of CDKN1A protein] (PMID 20067818)
- Azacitidine inhibits the reaction [potassium bromate results in increased expression of CDKN1A protein] (PMID 25015661)
- trichostatin A inhibits the reaction [potassium bromate results in increased expression of CDKN1A protein] (PMID 25015661)
- Taurine inhibits the reaction [potassium bromate results in decreased activity of G6PD protein] (PMID 25213677)
- Squalene inhibits the reaction [potassium bromate results in increased activity of GPT protein] (PMID 33219891)
- Squalene inhibits the reaction [potassium bromate results in decreased activity of GSR protein] (PMID 33219891)
- Taurine inhibits the reaction [potassium bromate results in decreased activity of GSR protein] (PMID 25213677)
- Azacitidine inhibits the reaction [potassium bromate results in increased phosphorylation of H2AX protein] (PMID 25015661)
- trichostatin A inhibits the reaction [potassium bromate results in increased phosphorylation of H2AX protein] (PMID 25015661)
- Squalene inhibits the reaction [potassium bromate results in increased expression of MMP2 protein] (PMID 33219891)
- Haloperidol inhibits the reaction [potassium bromate results in increased activity of PDE5A protein] (PMID 37865952)
- naringin inhibits the reaction [[potassium bromate co-treated with Caffeine] results in increased activity of PDE5A protein] (PMID 37865952)
- naringin inhibits the reaction [potassium bromate results in increased activity of PDE5A protein] (PMID 37865952)
- [potassium bromate co-treated with Caffeine] results in increased activity of PDE5A protein (PMID 37865952)
- Squalene inhibits the reaction [potassium bromate results in increased expression of RELA protein] (PMID 33219891)
- Arbutin inhibits the reaction [potassium bromate results in decreased activity of SOD1 protein] (PMID 36284482)
- 4-(4-fluorophenyl)-2-(4-hydroxyphenyl)-5-(4-pyridyl)imidazole inhibits the reaction [potassium bromate results in increased phosphorylation of TP53 protein] (PMID 20067818)
- Ascorbic Acid inhibits the reaction [potassium bromate results in increased phosphorylation of TP53 protein] (PMID 20067818)
- Squalene inhibits the reaction [potassium bromate results in increased expression of VEGFA protein] (PMID 33219891)
- Taurine inhibits the reaction [potassium bromate results in increased activity of XDH protein] (PMID 25213677)

Effects on cell and tissue processes:
- potassium bromate results in increased alkaline phosphatase activity, in Kidney (PMID 33219891)
- Squalene inhibits the reaction [potassium bromate results in increased alkaline phosphatase activity], in Kidney (PMID 33219891)
- Haloperidol inhibits the reaction [[potassium bromate results in increased AMP catabolic process] which results in increased hydrolysis of Adenosine Monophosphate], in Kidney (PMID 37865952)
- naringin inhibits the reaction [[[potassium bromate co-treated with Caffeine] results in increased AMP catabolic process] which results in increased hydrolysis of Adenosine Monophosphate], in Kidney (PMID 37865952)
- naringin inhibits the reaction [[potassium bromate results in increased AMP catabolic process] which results in increased hydrolysis of Adenosine Monophosphate], in Kidney (PMID 37865952)
- [potassium bromate co-treated with Caffeine] results in increased AMP catabolic process, in Kidney (PMID 37865952)
- [[potassium bromate co-treated with Caffeine] results in increased AMP catabolic process] which results in increased hydrolysis of Adenosine Monophosphate, in Kidney (PMID 37865952)
- potassium bromate results in increased AMP catabolic process, in Kidney (PMID 37865952)
- [potassium bromate results in increased AMP catabolic process] which results in increased hydrolysis of Adenosine Monophosphate, in Kidney (PMID 37865952)
- potassium bromate affects apoptotic process, in Kidney Tubules, Proximal (PMID 23588252)
- Haloperidol inhibits the reaction [potassium bromate results in increased arginase activity], in Kidney (PMID 37865952)
- naringin inhibits the reaction [[potassium bromate co-treated with Caffeine] results in increased arginase activity], in Kidney (PMID 37865952)
- naringin inhibits the reaction [potassium bromate results in increased arginase activity], in Kidney (PMID 37865952)
- [potassium bromate co-treated with Caffeine] results in increased arginase activity, in Kidney (PMID 37865952)
- potassium bromate results in increased arginase activity, in Kidney (PMID 37865952)
- Haloperidol inhibits the reaction [[potassium bromate results in increased ATP-dependent activity] which results in increased hydrolysis of Adenosine Triphosphate], in Kidney (PMID 37865952)
- naringin inhibits the reaction [[[potassium bromate co-treated with Caffeine] results in increased ATP-dependent activity] which results in increased hydrolysis of Adenosine Triphosphate], in Kidney (PMID 37865952)
- naringin inhibits the reaction [[potassium bromate results in increased ATP-dependent activity] which results in increased hydrolysis of Adenosine Triphosphate], in Kidney (PMID 37865952)
- [potassium bromate co-treated with Caffeine] results in increased ATP-dependent activity, in Kidney (PMID 37865952)
- [[potassium bromate co-treated with Caffeine] results in increased ATP-dependent activity] which results in increased hydrolysis of Adenosine Triphosphate, in Kidney (PMID 37865952)
- potassium bromate results in increased ATP-dependent activity, in Kidney (PMID 37865952)
- [potassium bromate results in increased ATP-dependent activity] which results in increased hydrolysis of Adenosine Triphosphate, in Kidney (PMID 37865952)
- potassium bromate affects cell differentiation, in Kidney Tubules, Proximal (PMID 23588252)
- potassium bromate affects cell population proliferation, in Kidney Tubules, Proximal (PMID 23588252)
- potassium bromate affects creatinine metabolic process, in Kidney (PMID 33219891)
- [potassium bromate affects creatinine metabolic process] which results in increased abundance of Creatinine, in Kidney (PMID 33219891)
- Squalene inhibits the reaction [[potassium bromate affects creatinine metabolic process] which results in increased abundance of Creatinine], in Kidney (PMID 33219891)
- potassium bromate results in decreased glutathione biosynthetic process, in Erythrocytes (PMID 25213677)
- potassium bromate results in decreased glutathione biosynthetic process, in Plasma (PMID 25213677)
- potassium bromate results in decreased glutathione biosynthetic process, in Hepatocytes, Cells, Cultured, Intracellular Space (PMID 23954263)
- [potassium bromate results in decreased glutathione biosynthetic process] which results in decreased abundance of Glutathione, in Hepatocytes, Cells, Cultured, Intracellular Space (PMID 23954263)
- Taurine inhibits the reaction [potassium bromate results in decreased glutathione biosynthetic process], in Erythrocytes (PMID 25213677)
- Taurine inhibits the reaction [potassium bromate results in decreased glutathione biosynthetic process], in Plasma (PMID 25213677)
- potassium bromate affects glutathione metabolic process, in Kidney (PMID 33219891)
- [potassium bromate affects glutathione metabolic process] which results in decreased abundance of Glutathione, in Kidney (PMID 33219891)
- Squalene inhibits the reaction [[potassium bromate affects glutathione metabolic process] which results in decreased abundance of Glutathione], in Kidney (PMID 33219891)
- potassium bromate results in decreased glutathione peroxidase activity, in Erythrocytes (PMID 25213677)
- potassium bromate results in decreased glutathione peroxidase activity, in Plasma (PMID 25213677)
- Taurine inhibits the reaction [potassium bromate results in decreased glutathione peroxidase activity], in Erythrocytes (PMID 25213677)
- Taurine inhibits the reaction [potassium bromate results in decreased glutathione peroxidase activity], in Plasma (PMID 25213677)
- potassium bromate results in decreased glutathione transferase activity, in Kidney (PMID 33219891)
- potassium bromate results in increased glutathione transferase activity, in Erythrocytes (PMID 25213677)
- Squalene inhibits the reaction [potassium bromate results in decreased glutathione transferase activity], in Kidney (PMID 33219891)
- Taurine inhibits the reaction [potassium bromate results in increased glutathione transferase activity], in Erythrocytes (PMID 25213677)
- potassium bromate results in increased hydrogen peroxide biosynthetic process, in Plasma (PMID 25213677)
- potassium bromate results in increased hydrogen peroxide biosynthetic process, in Erythrocytes (PMID 25213677)
- Taurine inhibits the reaction [potassium bromate results in increased hydrogen peroxide biosynthetic process], in Erythrocytes (PMID 25213677)
- Taurine inhibits the reaction [potassium bromate results in increased hydrogen peroxide biosynthetic process], in Plasma (PMID 25213677)
- [potassium bromate co-treated with Caffeine] results in increased inflammatory response, in Kidney (PMID 37865952)
- potassium bromate results in increased L-aspartate:2-oxoglutarate aminotransferase activity, in Kidney (PMID 33219891)
- Squalene inhibits the reaction [potassium bromate results in increased L-aspartate:2-oxoglutarate aminotransferase activity], in Kidney (PMID 33219891)
- Haloperidol inhibits the reaction [potassium bromate results in increased leukocyte migration involved in inflammatory response], in Kidney (PMID 37865952)
- naringin inhibits the reaction [potassium bromate results in increased leukocyte migration involved in inflammatory response], in Kidney (PMID 37865952)
- potassium bromate results in increased leukocyte migration involved in inflammatory response, in Kidney (PMID 37865952)
- potassium bromate affects lipid catabolic process, in Kidney (PMID 33219891)
- [potassium bromate affects lipid catabolic process] which results in increased abundance of Thiobarbituric Acid Reactive Substances, in Kidney (PMID 33219891)
- potassium bromate results in increased lipid catabolic process, in Erythrocytes (PMID 25213677)
- potassium bromate results in increased lipid catabolic process, in Plasma (PMID 25213677)
- Squalene inhibits the reaction [[potassium bromate affects lipid catabolic process] which results in increased abundance of Thiobarbituric Acid Reactive Substances], in Kidney (PMID 33219891)
- Taurine inhibits the reaction [potassium bromate results in increased lipid catabolic process], in Erythrocytes (PMID 25213677)
- Taurine inhibits the reaction [potassium bromate results in increased lipid catabolic process], in Plasma (PMID 25213677)
- Caffeine promotes the reaction [potassium bromate results in increased lipid oxidation], in Kidney (PMID 37865952)
- [Caffeine promotes the reaction [potassium bromate results in increased lipid oxidation]] which results in increased abundance of Malondialdehyde, in Kidney (PMID 37865952)
- Haloperidol inhibits the reaction [[potassium bromate results in increased lipid oxidation] which results in increased abundance of Malondialdehyde], in Kidney (PMID 37865952)
- naringin inhibits the reaction [[Caffeine promotes the reaction [potassium bromate results in increased lipid oxidation]] which results in increased abundance of Malondialdehyde], in Kidney (PMID 37865952)
- naringin inhibits the reaction [[potassium bromate results in increased lipid oxidation] which results in increased abundance of Malondialdehyde], in Kidney (PMID 37865952)
- potassium bromate results in increased lipid oxidation, in Kidney (PMID 37865952)
- [potassium bromate results in increased lipid oxidation] which results in increased abundance of Malondialdehyde, in Kidney (PMID 37865952)
- Arbutin inhibits the reaction [potassium bromate results in increased membrane lipid catabolic process], in Brain (PMID 36284482)
- Ascorbic Acid inhibits the reaction [potassium bromate results in increased membrane lipid catabolic process], in Kidney (PMID 1544873)
- Cysteine inhibits the reaction [potassium bromate results in increased membrane lipid catabolic process], in Kidney (PMID 1544873)
- diethyl maleate promotes the reaction [potassium bromate results in increased membrane lipid catabolic process], in Kidney (PMID 1544873)
- Glutathione inhibits the reaction [potassium bromate results in increased membrane lipid catabolic process], in Kidney (PMID 1544873)
- potassium bromate results in increased membrane lipid catabolic process, in Kidney (PMID 1544873)
- potassium bromate results in increased membrane lipid catabolic process, in Brain (PMID 36284482)
- potassium bromate results in increased micronucleus organization, in Bone Marrow, Erythroid Precursor Cells (PMID 33219891)
- Squalene inhibits the reaction [potassium bromate results in decreased micronucleus organization], in Bone Marrow, Erythroid Precursor Cells (PMID 33219891)
- potassium bromate affects monoatomic ion transport, in Kidney Tubules, Proximal (PMID 23588252)
- Haloperidol inhibits the reaction [potassium bromate results in increased necrotic cell death], in Kidney Tubules (PMID 37865952)
- naringin inhibits the reaction [potassium bromate results in increased necrotic cell death], in Kidney Tubules (PMID 37865952)
- potassium bromate results in increased necrotic cell death, in Kidney Tubules (PMID 37865952)
- potassium bromate results in increased nitric oxide biosynthetic process, in Plasma (PMID 25213677)
- potassium bromate results in increased nitric oxide biosynthetic process, in Erythrocytes (PMID 25213677)
- Taurine inhibits the reaction [potassium bromate results in increased nitric oxide biosynthetic process], in Plasma (PMID 25213677)
- Taurine inhibits the reaction [potassium bromate results in increased nitric oxide biosynthetic process], in Erythrocytes (PMID 25213677)
- Haloperidol inhibits the reaction [[potassium bromate affects nitric oxide metabolic process] which results in decreased abundance of Nitric Oxide], in Kidney (PMID 37865952)
- naringin inhibits the reaction [[potassium bromate affects nitric oxide metabolic process] which results in decreased abundance of Nitric Oxide], in Kidney (PMID 37865952)
- naringin inhibits the reaction [[[potassium bromate co-treated with Caffeine] affects nitric oxide metabolic process] which results in decreased abundance of Nitric Oxide], in Kidney (PMID 37865952)
- potassium bromate affects nitric oxide metabolic process, in Kidney (PMID 37865952)
- [potassium bromate affects nitric oxide metabolic process] which results in decreased abundance of Nitric Oxide, in Kidney (PMID 37865952)
- [potassium bromate co-treated with Caffeine] affects nitric oxide metabolic process, in Kidney (PMID 37865952)
- [[potassium bromate co-treated with Caffeine] affects nitric oxide metabolic process] which results in decreased abundance of Nitric Oxide, in Kidney (PMID 37865952)
- potassium bromate results in increased organ growth, in Kidney (PMID 28321044)
- Azacitidine promotes the reaction [potassium bromate results in increased positive regulation of cell death], in Kidney, Cell Line (PMID 25015661)
- potassium bromate results in increased positive regulation of cell death, in Kidney, Cell Line (PMID 25015661)
- trichostatin A promotes the reaction [potassium bromate results in increased positive regulation of cell death], in Kidney, Cell Line (PMID 25015661)
- potassium bromate results in increased positive regulation of cell population proliferation, in Kidney, Kidney Medulla (PMID 38301995)
- potassium bromate results in increased protein oxidation, in Plasma (PMID 25213677)
- potassium bromate results in increased protein oxidation, in Erythrocytes (PMID 25213677)
- Taurine inhibits the reaction [potassium bromate results in increased protein oxidation], in Plasma (PMID 25213677)
- Taurine inhibits the reaction [potassium bromate results in increased protein oxidation], in Erythrocytes (PMID 25213677)
- Haloperidol inhibits the reaction [[potassium bromate affects purine nucleotide metabolic process] which results in increased abundance of Uric Acid], in Kidney (PMID 37865952)
- naringin inhibits the reaction [[potassium bromate affects purine nucleotide metabolic process] which results in increased abundance of Uric Acid], in Kidney (PMID 37865952)
- naringin inhibits the reaction [[[potassium bromate co-treated with Caffeine] affects purine nucleotide metabolic process] which results in increased abundance of Uric Acid], in Kidney (PMID 37865952)
- potassium bromate affects purine nucleotide metabolic process, in Kidney (PMID 37865952)
- [potassium bromate affects purine nucleotide metabolic process] which results in increased abundance of Uric Acid, in Kidney (PMID 37865952)
- [potassium bromate co-treated with Caffeine] affects purine nucleotide metabolic process, in Kidney (PMID 37865952)
- [[potassium bromate co-treated with Caffeine] affects purine nucleotide metabolic process] which results in increased abundance of Uric Acid, in Kidney (PMID 37865952)
- Ascorbic Acid inhibits the reaction [potassium bromate results in increased regulation of organ growth], in Kidney (PMID 1544873)
- Cysteine inhibits the reaction [potassium bromate results in increased regulation of organ growth], in Kidney (PMID 1544873)
- diethyl maleate promotes the reaction [potassium bromate results in increased regulation of organ growth], in Kidney (PMID 1544873)
- Glutathione inhibits the reaction [potassium bromate results in increased regulation of organ growth], in Kidney (PMID 1544873)
- potassium bromate results in increased regulation of organ growth, in Kidney (PMID 1544873)
- potassium bromate affects response to toxic substance, in Kidney Tubules, Proximal (PMID 23588252)
- potassium bromate results in decreased superoxide dismutase activity, in Kidney (PMID 33219891)
- potassium bromate results in increased superoxide dismutase activity, in Erythrocytes (PMID 25213677)
- potassium bromate results in increased superoxide dismutase activity, in Plasma (PMID 25213677)
- Squalene inhibits the reaction [potassium bromate results in decreased superoxide dismutase activity], in Kidney (PMID 33219891)
- Taurine inhibits the reaction [potassium bromate results in increased superoxide dismutase activity], in Erythrocytes (PMID 25213677)
- Taurine inhibits the reaction [potassium bromate results in increased superoxide dismutase activity], in Plasma (PMID 25213677)
- potassium bromate results in increased tissue regeneration, in Kidney Tubules (PMID 28321044)
